Harish2009 - nuclear–cytoplasmic ERK oscillation model (BioModels MODEL2306170002)

This model is based on the supplementary material of the publication “Rapid and sustained nuclear–cytoplasmic ERK oscillations induced by epidermal growth factor This model is an Antimony version of the original MATLAB model.

Compartments: cytoplasm (size 1); nucleus (size 1)

Species
- E1_Mos [cytoplasm]: symbol E1_MKKK; initial 0
- Mos-P [cytoplasm]: symbol P_MKKK; initial 0
- E2_Mos-P [cytoplasm]: symbol E2_P_MKKK; initial 0
- MKK_c [cytoplasm]: initial 1.2
- P-Mos_Mek1 [cytoplasm]: symbol P_MKKK_MKK; initial 0
- P_MKK_c [cytoplasm]: initial 0
- P1_P_MKK_c [cytoplasm]: initial 0
- P-Mos_P-Mek1 [cytoplasm]: symbol P_MKKK_P_MKK; initial 0
- PP_MKK_c [cytoplasm]: initial 0
- P1_PP_MKK_c [cytoplasm]: initial 0
- P1_c [cytoplasm]: initial 0.03
- ERK_c [cytoplasm]: initial 4.8
- PP_MKK_ERK_c [cytoplasm]: initial 0
- P_ERK_c [cytoplasm]: initial 0
- P2_P_ERK_c [cytoplasm]: initial 0
- PP_MKK_P_ERK_c [cytoplasm]: initial 0
- PP_ERK_c [cytoplasm]: initial 0
- P2_PP_ERK_c [cytoplasm]: initial 0
- P2_c [cytoplasm]: initial 0.025
- P_MKK_n [nucleus]: initial 0
- P1_P_MKK_n [nucleus]: initial 0
- PP_MKK_n [nucleus]: initial 0
- P1_PP_MKK_n [nucleus]: initial 0
- PP_MKK_ERK_n [nucleus]: initial 0
- P_ERK_n [nucleus]: initial 0
- P2_P_ERK_n [nucleus]: initial 0
- PP_MKK_P_ERK_n [nucleus]: initial 0
- PP_ERK_n [nucleus]: initial 0
- P2_PP_ERK_n [nucleus]: initial 0
- MKK_ERK_c [cytoplasm]: initial 0
- MKK_ERK_n [nucleus]: initial 0
- MAPKKK activator (Ras) [cytoplasm]: symbol E1; initial 0.02
- MAPKKK inactivator [cytoplasm]: symbol E2; initial 0.012
- Mos [cytoplasm]: symbol MKKK; initial 0.1
- MKK_n [nucleus]: initial 0
- ERK_n [nucleus]: initial 0
- P2_n [nucleus]
- P1_n [nucleus]

Reactions
1. r0: (nothing) => MAPKKK activator (Ras) [cytoplasm]
   modifier: PP_ERK_c [cytoplasm]
   rate = cytoplasm * (-0.02) * Ki / (Ki + PP_ERK_c)^2 * (r9b - r10a + r6n_c)
2. r9b: PP_MKK_P_ERK_c [cytoplasm] => PP_MKK_c [cytoplasm] + PP_ERK_c [cytoplasm]
   rate = cytoplasm * r9b_k9 * PP_MKK_P_ERK_c
3. r10a: PP_ERK_c [cytoplasm] + P2_c [cytoplasm] <=> P2_PP_ERK_c [cytoplasm]
   rate = cytoplasm * (r10a_a10 * PP_ERK_c * P2_c - r10a_d10 * P2_PP_ERK_c)
4. r6n_c: (nothing) => PP_ERK_c [cytoplasm]
   modifier: PP_ERK_n [nucleus]
   rate = (-t_imp_P_ERK) * PP_ERK_c + t_exp_P_ERK / V * PP_ERK_n
5. r1a: Mos [cytoplasm] + MAPKKK activator (Ras) [cytoplasm] <=> E1_Mos [cytoplasm]
   rate = cytoplasm * (r1a_a1 * E1 * MKKK - r1a_d1 * E1_MKKK)
6. r1b: E1_Mos [cytoplasm] => MAPKKK activator (Ras) [cytoplasm] + Mos-P [cytoplasm]
   rate = cytoplasm * r1b_k1 * E1_MKKK
7. r2a: Mos-P [cytoplasm] + MAPKKK inactivator [cytoplasm] <=> E2_Mos-P [cytoplasm]
   rate = cytoplasm * (r2a_a2 * E2 * P_MKKK - r2a_d2 * E2_P_MKKK)
8. r2b: E2_Mos-P [cytoplasm] => MAPKKK inactivator [cytoplasm] + Mos [cytoplasm]
   rate = cytoplasm * r2b_k2 * E2_P_MKKK
9. r3a: MKK_c [cytoplasm] + Mos-P [cytoplasm] <=> P-Mos_Mek1 [cytoplasm]
   rate = cytoplasm * (r3a_a3 * MKK_c * P_MKKK - r3a_d3 * P_MKKK_MKK)
10. r3b: P-Mos_Mek1 [cytoplasm] => P_MKK_c [cytoplasm] + Mos-P [cytoplasm]
   rate = cytoplasm * r3b_k3 * P_MKKK_MKK
11. r4a: P_MKK_c [cytoplasm] + P1_c [cytoplasm] <=> P1_P_MKK_c [cytoplasm]
   rate = cytoplasm * (r4a_a4 * P_MKK_c * P1_c - r4a_d4 * P1_P_MKK_c)
12. r4b: P1_P_MKK_c [cytoplasm] => MKK_c [cytoplasm] + P1_c [cytoplasm]
   rate = cytoplasm * r4b_k4 * P1_P_MKK_c
13. r5a: P_MKK_c [cytoplasm] + Mos-P [cytoplasm] <=> P-Mos_P-Mek1 [cytoplasm]
   rate = cytoplasm * (r5a_a5 * P_MKK_c * P_MKKK - r5a_d5 * P_MKKK_P_MKK)
14. r5b: P-Mos_P-Mek1 [cytoplasm] => PP_MKK_c [cytoplasm] + Mos-P [cytoplasm]
   rate = cytoplasm * r5b_k5 * P_MKKK_P_MKK
15. r6a: PP_MKK_c [cytoplasm] + P1_c [cytoplasm] <=> P1_PP_MKK_c [cytoplasm]
   rate = cytoplasm * (r6a_a6 * PP_MKK_c * P1_c - r6a_d6 * P1_PP_MKK_c)
16. r6b: P1_PP_MKK_c [cytoplasm] => P_MKK_c [cytoplasm] + P1_c [cytoplasm]
   rate = cytoplasm * r6b_k6 * P1_PP_MKK_c
17. r7a: ERK_c [cytoplasm] + PP_MKK_c [cytoplasm] <=> PP_MKK_ERK_c [cytoplasm]
   rate = cytoplasm * (r7a_A7 * PP_MKK_c * ERK_c / (r7a_Ks7 + ERK_c) - r7a_d7 * PP_MKK_ERK_c)
18. r7b: PP_MKK_ERK_c [cytoplasm] => P_ERK_c [cytoplasm] + PP_MKK_c [cytoplasm]
   rate = cytoplasm * r7b_k7 * PP_MKK_ERK_c
19. r8a: P_ERK_c [cytoplasm] + P2_c [cytoplasm] <=> P2_P_ERK_c [cytoplasm]
   rate = cytoplasm * (r8a_a8 * P_ERK_c * P2_c - r8a_d8 * P2_P_ERK_c)
20. r8b: P2_P_ERK_c [cytoplasm] => ERK_c [cytoplasm] + P2_c [cytoplasm]
   rate = cytoplasm * r8b_k8 * P2_P_ERK_c
21. r9a: P_ERK_c [cytoplasm] + PP_MKK_c [cytoplasm] <=> PP_MKK_P_ERK_c [cytoplasm]
   rate = cytoplasm * (r9a_A9 * PP_MKK_c * P_ERK_c / (r9a_Ks9 + P_ERK_c) - r9a_d9 * PP_MKK_P_ERK_c)
22. r10b: P2_PP_ERK_c [cytoplasm] => P_ERK_c [cytoplasm] + P2_c [cytoplasm]
   rate = cytoplasm * r10b_k10 * P2_PP_ERK_c
23. r11a: ERK_c [cytoplasm] + MKK_c [cytoplasm] <=> MKK_ERK_c [cytoplasm]
   rate = cytoplasm * (r11a_A11 * MKK_c * ERK_c / (r11a_Ks11 + ERK_c) - r11a_d11 * MKK_ERK_c)
24. r4a_n: P_MKK_n [nucleus] + P1_n [nucleus] <=> P1_P_MKK_n [nucleus]
   rate = nucleus * (r4a_a4 * P_MKK_n * P1_n - r4a_d4 * P1_P_MKK_n)
25. r4b_n: P1_P_MKK_n [nucleus] => MKK_n [nucleus] + P1_n [nucleus]
   rate = nucleus * r4b_k4 * P1_P_MKK_n
26. r6a_n: PP_MKK_n [nucleus] + P1_n [nucleus] <=> P1_PP_MKK_n [nucleus]
   rate = nucleus * (r6a_a6 * PP_MKK_n * P1_n - r6a_d6 * P1_PP_MKK_n)
27. r6b_n: P1_PP_MKK_n [nucleus] => P_MKK_n [nucleus] + P1_n [nucleus]
   rate = nucleus * r6b_k6 * P1_PP_MKK_n
28. r7a_n: ERK_n [nucleus] + PP_MKK_n [nucleus] <=> PP_MKK_ERK_n [nucleus]
   rate = nucleus * (r7a_A7 * PP_MKK_n * ERK_n / (r7a_Ks7 + ERK_n) - r7a_d7 * PP_MKK_ERK_n)
29. r7b_n: PP_MKK_ERK_n [nucleus] => P_ERK_n [nucleus] + PP_MKK_n [nucleus]
   rate = nucleus * r7b_k7 * PP_MKK_ERK_n
30. r8a_n: P_ERK_n [nucleus] + P2_n [nucleus] <=> P2_P_ERK_n [nucleus]
   rate = nucleus * (r8a_a8 * P_ERK_n * P2_n - r8a_d8 * P2_P_ERK_n)
31. r8b_n: P2_P_ERK_n [nucleus] => ERK_n [nucleus] + P2_n [nucleus]
   rate = nucleus * r8b_k8 * P2_P_ERK_n
32. r9a_n: P_ERK_n [nucleus] + PP_MKK_n [nucleus] <=> PP_MKK_P_ERK_n [nucleus]
   rate = nucleus * (r9a_A9 * PP_MKK_n * P_ERK_n / (r9a_Ks9 + P_ERK_n) - r9a_d9 * PP_MKK_P_ERK_n)
33. r9b_n: PP_MKK_P_ERK_n [nucleus] => PP_MKK_n [nucleus] + PP_ERK_n [nucleus]
   rate = nucleus * r9b_k9 * PP_MKK_P_ERK_n
34. r10a_n: PP_ERK_n [nucleus] + P2_n [nucleus] <=> P2_PP_ERK_n [nucleus]
   rate = nucleus * (r10a_a10 * PP_ERK_n * P2_n - r10a_d10 * P2_PP_ERK_n)
35. r10b_n: P2_PP_ERK_n [nucleus] => P_ERK_n [nucleus] + P2_n [nucleus]
   rate = nucleus * r10b_k10 * P2_PP_ERK_n
36. r11a_n: ERK_n [nucleus] + MKK_n [nucleus] <=> MKK_ERK_n [nucleus]
   rate = nucleus * (r11a_A11 * MKK_n * ERK_n / (r11a_Ks11 + ERK_n) - r11a_d11 * MKK_ERK_n)
37. r1n_c: (nothing) => MKK_c [cytoplasm]
   modifier: MKK_n [nucleus]
   rate = (-t_imp_MKK) * MKK_c + t_exp_MKK / V * MKK_n
38. r1c_n: (nothing) => MKK_n [nucleus]
   modifier: MKK_c [cytoplasm] (raises the rate)
   rate = t_imp_MKK * MKK_c * V + (-t_exp_MKK) * MKK_n
39. r2n_c: (nothing) => P_MKK_c [cytoplasm]
   modifier: P_MKK_n [nucleus]
   rate = (-t_imp_P_MKK) * P_MKK_c + t_exp_P_MKK / V * P_MKK_n
40. r2c_n: (nothing) => P_MKK_n [nucleus]
   modifier: P_MKK_c [cytoplasm]
   rate = t_imp_P_MKK * V * P_MKK_c + (-t_exp_P_MKK) * P_MKK_n
41. r3n_c: (nothing) => PP_MKK_c [cytoplasm]
   modifier: PP_MKK_n [nucleus]
   rate = (-t_imp_P_MKK) * PP_MKK_c + t_exp_P_MKK / V * PP_MKK_n
42. r3c_n: (nothing) => PP_MKK_n [nucleus]
   modifier: PP_MKK_c [cytoplasm]
   rate = t_imp_P_MKK * V * PP_MKK_c + (-t_exp_P_MKK) * PP_MKK_n
43. r4n_c: (nothing) => ERK_c [cytoplasm]
   modifier: ERK_n [nucleus]
   rate = (-t_imp_ERK) * ERK_c + t_exp_ERK / V * ERK_n
44. r4c_n: (nothing) => ERK_n [nucleus]
   modifier: ERK_c [cytoplasm] (raises the rate)
   rate = t_imp_ERK * V * ERK_c + (-t_exp_ERK) * ERK_n
45. r5n_c: (nothing) => P_ERK_c [cytoplasm]
   modifier: P_ERK_n [nucleus]
   rate = (-t_imp_P_ERK) * P_ERK_c + t_exp_P_ERK / V * P_ERK_n
46. r5c_n: (nothing) => P_ERK_n [nucleus]
   modifier: P_ERK_c [cytoplasm] (raises the rate)
   rate = t_imp_P_ERK * V * P_ERK_c + (-t_exp_P_ERK) * P_ERK_n
47. r6c_n: (nothing) => PP_ERK_n [nucleus]
   modifier: PP_ERK_c [cytoplasm] (raises the rate)
   rate = t_imp_P_ERK * V * PP_ERK_c + (-t_exp_P_ERK) * PP_ERK_n
48. r7n_c: (nothing) => P2_P_ERK_c [cytoplasm]
   modifier: P2_P_ERK_n [nucleus]
   rate = (-t_imp_P_ERK) * P2_P_ERK_c + t_exp_P_ERK / V * P2_P_ERK_n
49. r7c_n: (nothing) => P2_P_ERK_n [nucleus]
   modifier: P2_P_ERK_c [cytoplasm] (raises the rate)
   rate = t_imp_P_ERK * V * P2_P_ERK_c + (-t_exp_P_ERK) * P2_P_ERK_n
50. r8n_c: (nothing) => P2_PP_ERK_c [cytoplasm]
   modifier: P2_PP_ERK_n [nucleus]
   rate = (-t_imp_P_ERK) * P2_PP_ERK_c + t_exp_P_ERK / V * P2_PP_ERK_n
51. r8c_n: (nothing) => P2_PP_ERK_n [nucleus]
   modifier: P2_PP_ERK_c [cytoplasm] (raises the rate)
   rate = t_imp_P_ERK * V * P2_PP_ERK_c + (-t_exp_P_ERK) * P2_PP_ERK_n
52. r9n_c: (nothing) => PP_MKK_ERK_c [cytoplasm]
   modifier: PP_MKK_ERK_n [nucleus]
   rate = (-t_imp_MKKcom) * PP_MKK_ERK_c + t_exp_MKKcom / V * PP_MKK_ERK_n
53. r9c_n: (nothing) => PP_MKK_ERK_n [nucleus]
   modifier: PP_MKK_ERK_c [cytoplasm]
   rate = t_imp_MKKcom * V * PP_MKK_ERK_c + (-t_exp_MKKcom) * PP_MKK_ERK_n
54. r10n_c: (nothing) => PP_MKK_P_ERK_c [cytoplasm]
   modifier: PP_MKK_P_ERK_n [nucleus]
   rate = (-t_imp_MKKcom) * PP_MKK_P_ERK_c + t_exp_MKKcom / V * PP_MKK_P_ERK_n
55. r10c_n: (nothing) => PP_MKK_P_ERK_n [nucleus]
   modifier: PP_MKK_P_ERK_c [cytoplasm]
   rate = t_imp_MKKcom * V * PP_MKK_P_ERK_c + (-t_exp_MKKcom) * PP_MKK_P_ERK_n
56. r11n_c: (nothing) => P1_P_MKK_c [cytoplasm]
   modifier: P1_P_MKK_n [nucleus]
   rate = (-t_imp_MKKcom) * P1_P_MKK_c + t_exp_MKKcom / V * P1_P_MKK_n
57. r11c_n: (nothing) => P1_P_MKK_n [nucleus]
   modifier: P1_P_MKK_c [cytoplasm]
   rate = t_imp_MKKcom * V * P1_P_MKK_c + (-t_exp_MKKcom) * P1_P_MKK_n
58. r12n_c: (nothing) => P1_PP_MKK_c [cytoplasm]
   modifier: P1_PP_MKK_n [nucleus]
   rate = (-t_imp_MKKcom) * P1_PP_MKK_c + t_exp_MKKcom / V * P1_PP_MKK_n
59. r12c_n: (nothing) => P1_PP_MKK_n [nucleus]
   modifier: P1_PP_MKK_c [cytoplasm]
   rate = t_imp_MKKcom * V * P1_PP_MKK_c + (-t_exp_MKKcom) * P1_PP_MKK_n
60. r13n_c: (nothing) => MKK_ERK_c [cytoplasm]
   modifier: MKK_ERK_n [nucleus]
   rate = (-t_imp_MKKcom) * MKK_ERK_c + t_exp_MKKcom / V * MKK_ERK_n
61. r13c_n: (nothing) => MKK_ERK_n [nucleus]
   modifier: MKK_ERK_c [cytoplasm]
   rate = t_imp_MKKcom * V * MKK_ERK_c + (-t_exp_MKKcom) * MKK_ERK_n
62. r14n_c: (nothing) => P1_c [cytoplasm]
   modifier: P1_n [nucleus]
   rate = (-t_imp_Ptase) * P1_c + t_exp_Ptase / V * P1_n
63. r14c_n: (nothing) => P1_n [nucleus]
   modifier: P1_c [cytoplasm] (raises the rate)
   rate = t_imp_Ptase * V * P1_c + (-t_exp_Ptase) * P1_n
64. r15n_c: (nothing) => P2_c [cytoplasm]
   modifier: P2_n [nucleus]
   rate = (-t_imp_Ptase) * P2_c + t_exp_Ptase / V * P2_n
65. r15c_n: (nothing) => P2_n [nucleus]
   modifier: P2_c [cytoplasm]
   rate = t_imp_Ptase * V * P2_c + (-t_exp_Ptase) * P2_n

Rules and equations
- MKK = MKK_c + MKK_n
- P_MKK = P_MKK_c + P_MKK_n
- PP_MKK = PP_MKK_c + PP_MKK_n
- ERK = ERK_c + ERK_n
- nERK = (ERK_n + P_ERK_n + PP_ERK_n + PP_MKK_ERK_n + PP_MKK_P_ERK_n + P2_P_ERK_n + P2_PP_ERK_n + MKK_ERK_n) / 6
- cERK = ERK_c + P_ERK_c + PP_ERK_c + PP_MKK_ERK_c + PP_MKK_P_ERK_c + P2_P_ERK_c + P2_PP_ERK_c + MKK_ERK_c
- ERK_T = ERK_n + ERK_c
- P_ERK = P_ERK_c + P_ERK_n
- PP_ERK = PP_ERK_c + PP_ERK_n
- P2 = P2_c + P2_n
- P1 = P1_c + P1_n
- PP_MKK_ERK = PP_MKK_ERK_n + PP_MKK_ERK_c
- PP_MKK_P_ERK = PP_MKK_P_ERK_n + PP_MKK_P_ERK_c
- P1_PP_MKK = P1_PP_MKK_c + P1_PP_MKK_n
- P1_P_MKK = P1_P_MKK_c + P1_P_MKK_n
- P2_PP_ERK = P2_PP_ERK_c + P2_PP_ERK_n
- P2_P_ERK = P2_P_ERK_c + P2_P_ERK_n
- MKK_ERK = MKK_ERK_c + MKK_ERK_n
- ERK_n_per = (ERK_n + P_ERK_n + PP_ERK_n + PP_MKK_ERK_n + PP_MKK_P_ERK_n + P2_P_ERK_n + P2_PP_ERK_n + MKK_ERK_n) / 4.8 * 100
- PP_ERK_n_per = (PP_ERK_n + P2_PP_ERK_n) / 4.8 * 100

Parameters
Ki = 0.009; r1a_a1 = 1500; r1a_d1 = 4.5; r1b_k1 = 10.5; r2a_a2 = 1500; r2a_d2 = 1.5; r2b_k2 = 10.5; r3a_a3 = 1500; r3a_d3 = 12; r3b_k3 = 10.5; r4a_a4 = 1500; r4a_d4 = 12
r4b_k4 = 10.5; r5a_a5 = 1500; r5a_d5 = 12; r5b_k5 = 10.5; r6a_a6 = 1500; r6a_d6 = 12; r6b_k6 = 10.5; r7a_A7 = 15; r7a_Ks7 = 0.015; r7a_d7 = 12; r7b_k7 = 10.5; r8a_a8 = 1500
r8a_d8 = 12; r8b_k8 = 10.5; r9a_A9 = 15; r9a_Ks9 = 0.015; r9a_d9 = 12; r9b_k9 = 10.5; r10a_a10 = 1500; r10a_d10 = 12; r10b_k10 = 10.5; r11a_A11 = 15; r11a_Ks11 = 0.015; r11a_d11 = 48
t_imp_MKK = 2.76; t_exp_MKK = 36.6; V = 6; t_imp_P_MKK = 2.4; t_exp_P_MKK = 32.4; t_imp_ERK = 0.72; t_exp_ERK = 1.08; t_imp_P_ERK = 0.72; t_exp_P_ERK = 0.54; t_imp_MKKcom = 2.1; t_exp_MKKcom = 15.6; t_imp_Ptase = 0.72
t_exp_Ptase = 0.72; Vc = 6; Vn

Initial assignments
- P2_n = 0.025 * 6
- P1_n = 0.03 * 6
- Vn = 1 / 6